MNXR134643: S-adenosyl-L-methionine:dTDP-4-oxo-2,6-dideoxy-L-mannose 3-C-methyltransferase

Reaction: S-adenosyl-L-homocysteine + H(+) + dTDP-4-dehydro-3-methyl-2,6-dideoxy-beta-L-glucose = S-adenosyl-L-methionine + dTDP-4-oxo-2,6-dideoxy-L-mannose
Mass and charge balanced.
Compounds:
- S-adenosyl-L-homocysteine (MNXM1102167; chebi:57856), C14H20N6O5S, charge 0, SMILES NC1=NC=NC2=C1N=CN2[C@@H]1O[C@H](CSCC[C@H]([NH3+])C(=O)[O-])[C@@H](O)[C@H]1O
- H(+) (MNXM1; mnx:PROTON), H, charge 1, SMILES [H+]
- dTDP-4-dehydro-3-methyl-2,6-dideoxy-beta-L-glucose (MNXM5144; chebi:27498), C17H26N2O14P2, charge 0, SMILES CC1=CN([C@H]2C[C@H](O)[C@@H](COP(=O)(O)OP(=O)(O)O[C@@H]3C[C@@](C)(O)C(=O)[C@H](C)O3)O2)C(=O)NC1=O
- S-adenosyl-L-methionine (MNXM1363767; chebi:59789), C15H23N6O5S, charge 1, SMILES C[S+](CC[C@H]([NH3+])C(=O)[O-])C[C@H]1O[C@@H](N2C=NC3=C2N=CN=C3N)[C@H](O)[C@@H]1O
- dTDP-4-oxo-2,6-dideoxy-L-mannose (MNXM2520; chebi:29724), C16H24N2O14P2, charge 0, SMILES CC1=CN([C@H]2C[C@H](O)[C@@H](COP(=O)(O)OP(=O)(O)O[C@@H]3C[C@H](O)C(=O)[C@H](C)O3)O2)C(=O)NC1=O
EC numbers: 2.1.1.-

The same reaction in each source database:
- ModelSEED rxn04297 (S-adenosyl-L-methionine:dTDP-4-oxo-2,6-dideoxy-L-mannose 3-C-methyltransferase; R06435): S-Adenosyl-L-methionine + dTDP-4-oxo-2,6-dideoxy-L-mannose = S-Adenosyl-homocysteine + H+ + dTDP-3-methyl-4-oxo-2,6-dideoxy-L-glucose
